A KEGG ortholog group

Diseases
- Charcot-Marie-Tooth disease (H00264)
- Distal hereditary motor neuropathies (H00856)

Functional classification
- KEGG Orthology (KO) > Brite Hierarchies > Protein families: genetic information processing > Ribosome biogenesis
- KEGG Orthology (KO) > Brite Hierarchies > Protein families: genetic information processing > Translation factors
- Enzymes > 5. Isomerases > 5.6  Isomerases altering macromolecular conformation > 5.6.2  Enzymes altering nucleic acid conformation > 5.6.2.3  DNA 5'-3' helicase
- Enzymes > 5. Isomerases > 5.6  Isomerases altering macromolecular conformation > 5.6.2  Enzymes altering nucleic acid conformation > 5.6.2.5  RNA 5'-3' helicase
- Ribosome biogenesis > Eukaryotic type > Other ribosome biogenesis factors > Helicases
- Translation factors > Eukaryotic type > Initiation factors > Initiation associated factors

Name of this ortholog: ATP-dependent RNA/DNA helicase IGHMBP2
KEGG ortholog K19036
Symbol: IGHMBP2
EC: 5.6.2.5, 5.6.2.3

Genes in model organisms
- Homo sapiens (human): IGHMBP2
- Mus musculus (house mouse): Ighmbp2
- Rattus norvegicus (rat): Ighmbp2
- Danio rerio (zebrafish): ighmbp2

Cross-references
- GO: 0032574 0043139

References
- Guenther UP et al. IGHMBP2 is a ribosome-associated helicase inactive in the neuromuscular disorder distal SMA type 1 (DSMA1). Hum Mol Genet 18:1288-300 (2009) doi:10.1093/hmg/ddp028
- de Planell-Saguer M et al. Biochemical and genetic evidence for a role of IGHMBP2 in the translational machinery. Hum Mol Genet 18:2115-26 (2009) doi:10.1093/hmg/ddp134
